# Piperazine adipate (JP19/USP)
KEGG drug D02145
Also called: Camin AP (TN)

[Properties]
  Formula: C6H10O4. C4H10N2
  Exact mass: 232.1423
  Mol weight: 232.28

[Efficacy]
  Anthelmintic (veterinary)

[Targets]
  GABA-gated chloride channel

[Classification]
  Anatomical Therapeutic Chemical (ATC) classification > P ANTIPARASITIC PRODUCTS, INSECTICIDES AND REPELLENTS > P02 ANTHELMINTICS > P02C ANTINEMATODAL AGENTS > P02CB Piperazine and derivatives > P02CB01 Piperazine
  Risk category of Japanese OTC drugs > Second-class OTC drugs > Inorganic and organic chemicals > Piperazine
  Antimicrobials > Antiparasitics > Antinematodal agents > Piperazine and derivatives
  Drugs listed in the Japanese Pharmacopoeia > Chemicals

[Comment]
  Piperazine derivative
  Same as: C13811
  ATC code: P02CB01
  Chemical structure group: DG01023

[Cross-references]
  CAS: 142-88-1
  PubChem: 7849206
  ChEBI: 133924 28568
  LigandBox: D02145
  J-GLOBAL: J237.426I
